L-arginine biosynthesis in Mycobacterium sp. (strain KMS)

Class: Amino-acid biosynthesis

Sub-pathway: N(2)-acetyl-L-ornithine from L-glutamate
Step 2 of 4: Acetylglutamate kinase, gene argB (Mkms_3014), UniProt A1UHA0, EC 2.7.2.8
  N-acetyl-L-glutamate + ATP = N-acetyl-L-glutamyl 5-phosphate + ADP [RHEA:14629]
  Location: Cytoplasm
  Evidence for the pathway: by sequence model

Sub-pathway: carbamoyl phosphate from bicarbonate
Step 1 of 1: Carbamoyl phosphate synthase large chain, gene carB (Mkms_2414), UniProt A1UFK4, EC 6.3.4.16, 6.3.5.5
  hydrogencarbonate + L-glutamine + 2 ATP + H2O = carbamoyl phosphate + L-glutamate + 2 ADP + phosphate + 2 H(+) [RHEA:18633]
  hydrogencarbonate + NH4(+) + 2 ATP = carbamoyl phosphate + 2 ADP + phosphate + 2 H(+) [RHEA:18029]
  Cofactors: Mg(2+), Mn(2+)
  Function: Large subunit of the glutamine-dependent carbamoyl phosphate synthetase (CPSase). CPSase catalyzes the formation of carbamoyl phosphate from the ammonia moiety of glutamine, carbonate, and phosphate donated by ATP, constituting the first step of 2 biosynthetic pathways, one leading to arginine and/or urea and the other to pyrimidine nucleotides. The large subunit (synthetase) binds the substrates ammonia (free or transferred from glutamine from the small subunit), hydrogencarbonate and ATP and carries out an ATP-coupled ligase reaction, activating hydrogencarbonate by forming carboxy phosphate which reacts with ammonia to form carbamoyl phosphate.
  Evidence for the pathway: by sequence model

Sub-pathway: L-arginine from L-ornithine and carbamoyl phosphate
Step 2 of 3: Argininosuccinate synthase, gene argG (Mkms_3010), UniProt A1UH96, EC 6.3.4.5
  L-citrulline + L-aspartate + ATP = 2-(N(omega)-L-arginino)succinate + AMP + diphosphate + H(+) [RHEA:10932]
  Location: Cytoplasm
  Evidence for the pathway: by sequence model
Step 3 of 3: Argininosuccinate lyase, gene argH (Mkms_3009), UniProt A1UH95, EC 4.3.2.1
  2-(N(omega)-L-arginino)succinate = fumarate + L-arginine [RHEA:24020]
  Location: Cytoplasm
  Evidence for the pathway: by sequence model
